Pathway figure: Summary of the role of IGFBP2 in regulating PD-L1 expression by activating the EGFR-STAT3 signaling pathway in malignant melanoma
Paper: IGFBP2 regulates PD-L1 expression by activating the EGFR-STAT3 signaling pathway in malignant melanoma. Ting Li, et al. Cancer Lett. ;477:19-30. PMC7816098, F7
Possible Homo sapiens genes, matched automatically to the figure's text: IGFBP2, EGFR, CD274

Caption: IGFBP2 activates STAT3 phosphorylation by co-localizing with EGFR and then facilitating EGFR nuclear accumulation and activating EGFR phosphorylation. The recruitment of STAT3 to the PD-L1 promoter precedes the transcriptional activation of PD-L1. As a result, IGFBP2 promotes the expression of PD-L1 in malignant melanoma.
